Atf3: innate immunity interactions
Curated in InnateDB. Organism: Mus musculus.

- Atf3 interacts with Cebpb (physical association; Atf3 dna). chromatin immunoprecipitation assay, fibroblast, preadipocyte cell line, PMID 16326703
- Atf3 interacts with Cebpd (physical association). chromatin immunoprecipitation assays, macrophage, bone marrow, PMID 19270711
- Atf3 interacts with Ch25h (physical association; Ch25h dna). chromatin immunoprecipitation assay, bone marrow macrophage, femur, PMID 22473958
- Atf3 interacts with Csf1 (physical association; Csf1 dna). chromatin immunoprecipitation assay, bone marrow macrophage, femur, PMID 24994901
- Atf3 interacts with Ifnb1 (transcriptional regulation; Ifnb1 dna). chromatin immunoprecipitation assay, macrophage, bone marrow, PMID 26416280
- Atf3 interacts with Ifng (physical association; Ifng dna). chromatin immunoprecipitation assay, macrophage, ascites, PMID 24951825
- Atf3 interacts with Il12b (physical association; Il12b dna). chromatin immunoprecipitation assay, bone marrow macrophage, bone marrow-derived macrophage, PMID 24317040
- Atf3 interacts with Il12b (transcriptional regulation). chromatin immunoprecipitation array, bone marrow macrophage, PMID 24317040
- Atf3 interacts with Il1b (physical association; Il1b dna). chromatin immunoprecipitation assay, macrophage, ascites, PMID 24951825
- Atf3 interacts with Il6 (physical association). chromatin immunoprecipitation assays, macrophage, bone marrow, PMID 19270711; chromatin immunoprecipitation assay, macrophage, ascites, PMID 24951825
- Atf3 interacts with Il6 (physical association; Il6 dna). chromatin immunoprecipitation assays, macrophage, bone marrow, PMID 19270711; chromatin immunoprecipitation assay, macrophage, ascites, PMID 24951825
- Atf3 interacts with Il6 (transcriptional regulation; Il6 dna). chromatin immunoprecipitation array, bone marrow macrophage, PMID 24317040
- Atf3 interacts with Tnf (physical association; Tnf dna). chromatin immunoprecipitation assay, bone marrow macrophage, bone marrow-derived macrophage, PMID 24317040; chromatin immunoprecipitation assay, macrophage, ascites, PMID 24951825
- Atf3 interacts with Tnf (transcriptional regulation). chromatin immunoprecipitation array, bone marrow macrophage, PMID 24317040
- Il6 interacts with Atf3 (physical association; Il6 dna). chromatin immunoprecipitation assay, macrophage, ascites, PMID 20351107; chromatin immunoprecipitation assay, bone marrow macrophage, bone marrow-derived macrophage, PMID 24317040; chromatin immunoprecipitation assay, bone marrow macrophage, femur, PMID 24994901
- Jun interacts with Atf3 (physical association). affinity chromatography technology, PMID 21304988; pull down, PMID 20211142
- Nfkb2 interacts with Atf3 (physical association; Nfkb2 dna). chromatin immunoprecipitation assays, macrophage, bone marrow, PMID 19270711
- Tcf4 interacts with Atf3 (physical association; Tcf4 dna). chromatin immunoprecipitation assays, macrophage, bone marrow, PMID 19270711